Decreased TSPAN1 promotes prostate cancer progression and is a marker for early biochemical recurrence after radical prostatectomy
Decreased TSPAN1 promotes prostate cancer progression and is a marker for early biochemical recurrence after radical prostatectomy. Fan Xu, et al. Oncotarget. 2016 Sep 27;7(39):63294-63305. PMC5325364, F8

. TSPAN1 could suppress the phosphorylation of Akt and inhibit PI3K/Akt pathway.

Possible Homo sapiens genes, matched automatically to the figure's text: MTOR, AKT3, TSPAN1, AKT2, AKT1
